Pathway figure: DNA damage signaling pathway in parental cells and 82FR-31NR cells
Paper: Activation of the AKT/cyclin D1/Cdk4 survival signaling pathway in radioresistant cancer stem cells. T Shimura, et al. Oncogenesis. 2012 Jun;1(6):e12. PMC3412645, F6

Caption: DNA damage signaling pathway in parental cells and 82FR-31NR cells. Radiation activates the p53 pathway to induce apoptosis in irradiated parental cells. On the other hand, the AKT/cyclin D1/Cdk4 pathway is activated by irradiation in 82FR-31NR cells. The AKT pathway facilitates DNA repair of radiation-induced DNA damage and promotes cell survival in 82FR-31NR cells after irradiation.
